# phosphoramidate---hexose phosphotransferase
EC 2.7.1.62
Class: Transferases > Transferring phosphorus-containing groups > Phosphotransferases with an alcohol group as acceptor
Systematic name: phosphoramidate:D-hexose 1-phosphotransferase
Also called: phosphoramidate-hexose transphosphorylase; phosphoramidic-hexose transphosphorylase; phosphoramidate:hexose 1-phosphotransferase

Reaction:
* phosphoramidate + D-hexose = NH3 + alpha-D-hexose 1-phosphate

Reactions in KEGG:
* Phosphoramidate + D-Hexose <=> Ammonia + alpha-D-Hexose 1-phosphate (R03148)
* Phosphoramidate + D-Glucose <=> D-Glucose 1-phosphate + Ammonia (R08514)

Substrates:
* phosphoramidate; D-hexose

Products:
* NH3; alpha-D-hexose 1-phosphate

Comment:
* Activity is observed with several hexoses; of these glucose is the best substrate and the product from it is alpha-D-glucose 1-phosphate. The phosphoramidate donor can be replaced by N-phosphoglycine and by an N-phosphohistidine. May be identical with EC 3.1.3.9 glucose-6-phosphatase.

History:
* EC 2.7.1.62 created 1972

References:
* Smith RA and Thiesen MC. Phosphoramidate-hexose transphosphorylase. Methods Enzymol 9:403-407 (1966)
